Pathway figure: Paeoniflorin (PF) exerts therapeutic effects on autoimmune diseases by inhibiting the nuclear factor-kappa B (NFKB) signaling pathway and phosphatidylinositol 3-kinase (PI3K)/protein kinase B (Akt) signaling pathway
Paper: The correlation between characteristics and pharmacological effects of monoterpene glycosides and tannins in Radix Paeoniae Alba. Qitong Zheng, et al. J Pharm Anal. 2026 Mar;16(3). PMC13018857, F8
Candidate Homo sapiens genes, from OCR of the figure and alias matching: PDK1, TRAF2, MTOR

Caption: Paeoniflorin (PF) exerts therapeutic effects on autoimmune diseases by inhibiting the nuclear factor-kappa B (NF-κB) signaling pathway and phosphatidylinositol 3-kinase (PI3K)/protein kinase B (Akt) signaling pathway. RTK: receptor tyrosine kinase; LPS: lipopolysaccharide; mTNF-α: membrane-bound tumor necrosis factor alpha (TNF-α); Ras: rat sarcoma viral oncogene homolog; IRS: insulin receptor substrates; PIP2: phosphatidylinositol 4,5-bisphosphate; PDK1: 3-phosphoinositide-dependent protein kinase 1; mTOR: mechanistic target of rapamycin; TNFR2: tumor necrosis factor receptor 2; TRAF2: TNF receptor associated factor; cIAP2: cellular inhibitor of apoptosis protein 2; ETK: epithelial tyrosine kinase; IKK: inhibitor of NF-κB (IκB) kinase; NIK: NF-κB-inducing kinase
